kcnj12a (ZFIN:ZDB-GENE-131126-14)
GO-CAM causal activity model. Organism: Danio rerio.

Annotated activities:
- kcnj12a has inward rectifier potassium channel activity [PMID 25991088]